# VCPIP1 (valosin containing protein interacting protein 1)

Organism: Homo sapiens
Source: PhosphoSitePlus regulatory sites

Modified sites with a known effect (2):
- T761 phosphorylation: GPSSAPAtPTKAPYS | function: molecular association, regulation | process: cell cycle regulation | protein binding: VCP (disrupted) | note: Golgi disassembly at mitosis, inhibits membrane fusion | PMID 23500464
- S768 phosphorylation: TPTKAPYsPTTSKEK | function: molecular association, regulation | process: cell cycle regulation | protein binding: VCP (disrupted) | note: Golgi disassembly at mitosis, inhibits membrane fusion | PMID 23500464

Protein type: Cell cycle regulation; DEUBIQUITINASE; EC 3.4.19.12; Protease; Ubiquitin conjugating system; Ubiquitin-specific protease
UniProt: Q96JH7
